sodium arsenite (part 12 of 23)
Mus musculus, Comparative Toxicogenomics Database, MeSH C017947

- sodium arsenite promotes the reaction [Lipopolysaccharides results in increased expression of NFKBIA mRNA] (PMID 16243048)
- sodium arsenite inhibits the reaction [Lipopolysaccharides results in increased degradation of NFKBIB protein] (PMID 23106696)
- [sodium arsenate co-treated with sodium arsenite co-treated with monomethylarsonic acid co-treated with Cacodylic Acid] results in decreased expression of NIBAN3 mRNA (PMID 34876320)
- [sodium arsenate co-treated with sodium arsenite co-treated with monomethylarsonic acid co-treated with Cacodylic Acid] results in increased expression of NIPAL4 mRNA (PMID 34876320)
- salvin inhibits the reaction [sodium arsenite results in increased expression of NLRP12 mRNA] (PMID 35202923)
- 4-(4-fluorophenyl)-2-(4-hydroxyphenyl)-5-(4-pyridyl)imidazole inhibits the reaction [sodium arsenite results in increased expression of NLRP3 protein] (PMID 37295304)
- Acetylcysteine inhibits the reaction [sodium arsenite results in increased expression of NLRP3 protein] (PMID 37295304)
- SEMA4A protein promotes the reaction [sodium arsenite results in increased expression of NLRP3 protein] (PMID 33290778)
- [Streptozocin co-treated with sodium arsenite] results in increased expression of NLRP3 protein (PMID 39675543)
- [sodium arsenate co-treated with sodium arsenite co-treated with monomethylarsonic acid co-treated with Cacodylic Acid] results in decreased expression of NLRP9B mRNA (PMID 34876320)
- [sodium arsenate co-treated with sodium arsenite co-treated with monomethylarsonic acid co-treated with Cacodylic Acid] results in increased expression of NMU mRNA (PMID 34876320)
- [Folic Acid co-treated with sodium arsenite] results in increased methylation of NNAT mRNA (PMID 22959928)
- [sodium arsenate co-treated with sodium arsenite co-treated with monomethylarsonic acid co-treated with Cacodylic Acid] results in decreased expression of NOCT mRNA (PMID 34876320)
- Taurodeoxycholic Acid inhibits the reaction [sodium arsenite results in increased expression of NOCT mRNA] (PMID 39232337)
- [sodium arsenate co-treated with sodium arsenite co-treated with monomethylarsonic acid co-treated with Cacodylic Acid] results in increased expression of NOMO1 mRNA (PMID 34876320)
- [sodium arsenite results in increased abundance of Arsenic] which results in decreased expression of NOS1 protein (PMID 33481702)
- Chlorogenic Acid inhibits the reaction [sodium arsenite results in increased expression of NOS2 mRNA] (PMID 33242462)
- Cyclosporine affects the reaction [sodium arsenite affects the expression of NOS2 mRNA] (PMID 36557995)
- Folic Acid inhibits the reaction [sodium arsenite results in increased expression of NOS2 protein] (PMID 39720976)
- Melatonin inhibits the reaction [sodium arsenite results in increased expression of NOS2 protein] (PMID 29763682)
- protocatechuic acid inhibits the reaction [sodium arsenite results in increased expression of NOS2 mRNA] (PMID 33497687)
- sodium arsenite inhibits the reaction [Lipopolysaccharides results in increased activity of NOS2 protein] (PMID 18838692)
- sodium arsenite inhibits the reaction [Lipopolysaccharides results in increased expression of NOS2 mRNA] (PMID 30726814)
- sodium arsenite inhibits the reaction [Lipopolysaccharides results in increased expression of NOS2 protein] (PMID 30726814)
- sodium arsenite inhibits the reaction [Poly I-C results in increased expression of NOS2 mRNA] (PMID 30726814)
- sodium arsenite inhibits the reaction [Poly I-C results in increased expression of NOS2 protein] (PMID 30726814)
- Telmisartan inhibits the reaction [sodium arsenite results in increased expression of NOS2 protein] (PMID 22750630)
- NOS3 results in decreased susceptibility to sodium arsenite (PMID 16239170)
- [OGG1 gene mutant form results in increased susceptibility to sodium arsenite] which affects the expression of NOTCH2 protein (PMID 26438402)
- Glutathione inhibits the reaction [[sodium arsenite results in increased abundance of Arsenic] which results in increased expression of NOX4 protein] (PMID 36689145)
- [sodium arsenite results in increased abundance of Arsenic] which results in increased expression of NOX4 protein (PMID 36689145)
- Taurodeoxycholic Acid inhibits the reaction [sodium arsenite results in increased expression of NOXRED1 mRNA] (PMID 39232337)
- [sodium arsenate co-treated with sodium arsenite co-treated with monomethylarsonic acid co-treated with Cacodylic Acid] results in decreased expression of NPAS4 mRNA (PMID 34876320)
- [sodium arsenate co-treated with sodium arsenite co-treated with monomethylarsonic acid co-treated with Cacodylic Acid] results in increased expression of NPFFR1 mRNA (PMID 34876320)
- [sodium arsenite results in increased abundance of Arsenic] which results in increased expression of NPPA mRNA (PMID 33481702)
- [sodium arsenite results in increased abundance of Arsenic] which results in increased expression of NPPA protein (PMID 33481702)
- Acetylcysteine inhibits the reaction [sodium arsenite promotes the reaction [Tetrachlorodibenzodioxin results in increased activity of NQO1 protein]] (PMID 16274885)
- Acetylcysteine inhibits the reaction [sodium arsenite results in increased activity of NQO1 protein] (PMID 16274885)
- Acetylcysteine inhibits the reaction [sodium arsenite results in increased expression of NQO1 mRNA] (PMID 16274885)
- Ascorbic Acid promotes the reaction [sodium arsenite results in increased expression of NQO1 mRNA] (PMID 16517059)
- Buthionine Sulfoximine inhibits the reaction [sodium arsenite promotes the reaction [Tetrachlorodibenzodioxin results in increased activity of NQO1 protein]] (PMID 16274885)
- Buthionine Sulfoximine inhibits the reaction [sodium arsenite results in increased activity of NQO1 protein] (PMID 16274885)
- Buthionine Sulfoximine promotes the reaction [sodium arsenite results in increased expression of NQO1 mRNA] (PMID 16274885)
- Curcumin promotes the reaction [sodium arsenite results in increased expression of NQO1 protein] (PMID 34272803)
- Plant Extracts inhibits the reaction [sodium arsenite results in increased expression of NQO1 protein] (PMID 27723467)
- sodium arsenite promotes the reaction [Tetrachlorodibenzodioxin results in increased activity of NQO1 protein] (PMID 16274885)
- sodium arsenite promotes the reaction [Tetrachlorodibenzodioxin results in increased expression of and results in increased activity of NQO1 protein] (PMID 22535251)
- sodium arsenite promotes the reaction [Tetrachlorodibenzodioxin results in increased expression of NQO1 mRNA] (PMID 22535251)
- [[sodium arsenite results in increased abundance of Arsenic] which co-treated with Dietary Fats] results in decreased expression of NQO1 mRNA (PMID 31238026)
- sodium arsenite results in increased expression of and results in increased activity of NQO1 protein (PMID 22535251)
- [sodium arsenate co-treated with sodium arsenite co-treated with monomethylarsonic acid co-treated with Cacodylic Acid] results in decreased expression of NR0B2 mRNA (PMID 34876320)
- salvin inhibits the reaction [sodium arsenite results in decreased expression of NR3C2 mRNA] (PMID 35202923)
- leptomycin B inhibits the reaction [sodium arsenite affects the localization of NR4A2 protein] (PMID 23283970)
- [sodium arsenite affects the localization of NR4A2 protein] inhibits the reaction [NR4A2 protein results in increased expression of SLC18A2 mRNA] (PMID 23283970)
- [sodium arsenite affects the localization of NR4A2 protein] inhibits the reaction [NR4A2 protein results in increased expression of TH mRNA] (PMID 23283970)
- NREP promotes the reaction [sodium arsenite results in increased expression of and results in increased secretion of TGFB1 protein] (PMID 37742376)
- YTHDF1 promotes the reaction [sodium arsenite results in increased expression of NREP protein] (PMID 37742376)
- YTHDF1 promotes the reaction [sodium arsenite results in increased stability of and results in increased expression of NREP protein] (PMID 37742376)
- [sodium arsenate co-treated with sodium arsenite co-treated with monomethylarsonic acid co-treated with Cacodylic Acid] results in decreased expression of NT5E mRNA (PMID 34876320)
- sodium arsenite results in increased phosphorylation of and results in increased activity of NTRK1 protein (PMID 23472850)
- [sodium arsenate co-treated with sodium arsenite co-treated with monomethylarsonic acid co-treated with Cacodylic Acid] results in increased expression of NUGGC mRNA (PMID 34876320)
- [sodium arsenate co-treated with sodium arsenite co-treated with monomethylarsonic acid co-treated with Cacodylic Acid] results in increased expression of NXPE3 mRNA (PMID 34876320)
- [sodium arsenate co-treated with sodium arsenite co-treated with monomethylarsonic acid co-treated with Cacodylic Acid] results in increased expression of NXPE4 mRNA (PMID 34876320)
- [sodium arsenate co-treated with sodium arsenite co-treated with monomethylarsonic acid co-treated with Cacodylic Acid] results in decreased expression of NYX mRNA (PMID 34876320)
- [sodium arsenate co-treated with sodium arsenite co-treated with monomethylarsonic acid co-treated with Cacodylic Acid] results in decreased expression of OAS2 mRNA (PMID 34876320)
- 2-methyl-2H-pyrazole-3-carboxylic acid (2-methyl-4-o-tolylazophenyl)amide promotes the reaction [sodium arsenite promotes the reaction [deoxynivalenol results in decreased expression of OCLN mRNA]] (PMID 35381244)
- 6-formylindolo(3,2-b)carbazole inhibits the reaction [sodium arsenite promotes the reaction [deoxynivalenol results in decreased expression of OCLN mRNA]] (PMID 35381244)
- ferulic acid inhibits the reaction [[sodium arsenite results in increased abundance of Arsenic] which results in decreased expression of OCLN protein] (PMID 38881217)
- sodium arsenite promotes the reaction [deoxynivalenol results in decreased expression of OCLN mRNA] (PMID 35381244)
- [sodium arsenite results in increased abundance of Arsenic] which results in decreased expression of OCLN protein (PMID 38881217)
- [sodium arsenite results in increased abundance of Arsenic] which results in decreased expression of ODC1 mRNA (PMID 32045263)
- [sodium arsenite results in increased abundance of Arsenic] which results in increased expression of OGA protein (PMID 37879473)
- OGG1 gene mutant form results in increased susceptibility to sodium arsenite (PMID 26438402)
- [OGG1 gene mutant form results in increased susceptibility to sodium arsenite] which affects the expression of POU5F1 protein (PMID 26438402)
- [OGG1 gene mutant form results in increased susceptibility to sodium arsenite] which results in increased expression of SOX2 mRNA (PMID 26438402)
- Acetylcysteine inhibits the reaction [sodium arsenite results in increased expression of OLR1 protein] (PMID 24145059)
- caffeic acid phenethyl ester inhibits the reaction [sodium arsenite results in increased expression of OLR1 protein] (PMID 24145059)
- [sodium arsenate co-treated with sodium arsenite co-treated with monomethylarsonic acid co-treated with Cacodylic Acid] results in decreased expression of OR10J2 mRNA (PMID 34876320)
- [sodium arsenate co-treated with sodium arsenite co-treated with monomethylarsonic acid co-treated with Cacodylic Acid] results in increased expression of OSR2 mRNA (PMID 34876320)
- [sodium arsenate co-treated with sodium arsenite co-treated with monomethylarsonic acid co-treated with Cacodylic Acid] results in increased expression of OXCT2A mRNA (PMID 34876320)
- [sodium arsenate co-treated with sodium arsenite co-treated with monomethylarsonic acid co-treated with Cacodylic Acid] results in increased expression of P2RY10 mRNA (PMID 34876320)
- [sodium arsenate co-treated with sodium arsenite co-treated with monomethylarsonic acid co-treated with Cacodylic Acid] results in decreased expression of P4HA1 mRNA (PMID 34876320)
- [sodium arsenite results in increased abundance of Arsenic] which results in decreased expression of PANK1 mRNA (PMID 32045263)
- mitoquinone inhibits the reaction [sodium arsenite results in increased expression of PARK protein] (PMID 38653026)
- benzyloxycarbonyl-valyl-alanyl-aspartic acid inhibits the reaction [sodium arsenite results in increased cleavage of PARP1 protein] (PMID 11035063)
- betadex inhibits the reaction [sodium arsenite results in increased cleavage of PARP1 protein] (PMID 11035063)
- Curcumin inhibits the reaction [sodium arsenite results in increased cleavage of PARP1 protein] (PMID 11035063)
- Dithiothreitol inhibits the reaction [sodium arsenite results in increased cleavage of PARP1 protein] (PMID 11035063)
- PARP1 gene mutant form results in increased susceptibility to sodium arsenite (PMID 16322246)
- Staurosporine affects the reaction [sodium arsenite results in increased cleavage of PARP1 protein] (PMID 11035063)
- Zinc inhibits the reaction [sodium arsenite results in decreased activity of PARP1 protein] (PMID 26443841)
- [sodium arsenate co-treated with sodium arsenite co-treated with monomethylarsonic acid co-treated with Cacodylic Acid] results in increased expression of PARVG mRNA (PMID 34876320)
- [sodium arsenate co-treated with sodium arsenite co-treated with monomethylarsonic acid co-treated with Cacodylic Acid] results in increased expression of PAX5 mRNA (PMID 34876320)
- [sodium arsenate co-treated with sodium arsenite co-treated with monomethylarsonic acid co-treated with Cacodylic Acid] results in decreased expression of PAX6 mRNA (PMID 34876320)
- [sodium arsenate co-treated with sodium arsenite co-treated with monomethylarsonic acid co-treated with Cacodylic Acid] results in increased expression of PBP2 mRNA (PMID 34876320)
- [sodium arsenate co-treated with sodium arsenite co-treated with monomethylarsonic acid co-treated with Cacodylic Acid] results in increased expression of PCDH15 mRNA (PMID 34876320)
- [sodium arsenate co-treated with sodium arsenite co-treated with monomethylarsonic acid co-treated with Cacodylic Acid] results in increased expression of PCDHB9 mRNA (PMID 34876320)
- [sodium arsenate co-treated with sodium arsenite co-treated with monomethylarsonic acid co-treated with Cacodylic Acid] results in increased expression of PCDHGB1 mRNA (PMID 34876320)
- [sodium arsenate co-treated with sodium arsenite co-treated with monomethylarsonic acid co-treated with Cacodylic Acid] results in increased expression of PCED1B mRNA (PMID 34876320)
- [bisphenol A co-treated with sodium arsenite] results in increased expression of PCK1 mRNA (PMID 30208560)
- sodium arsenite inhibits the reaction [PDK4 gene mutant form results in increased expression of PCNA protein] (PMID 28003426)
- [sodium arsenite results in increased abundance of arsenite] which results in increased expression of PCNA protein (PMID 31513886)
- [sodium arsenite results in increased susceptibility to [9,10-Dimethyl-1,2-benzanthracene co-treated with Tetradecanoylphorbol Acetate]] which results in increased expression of PCNA protein (PMID 35364107)
- [sodium arsenate co-treated with sodium arsenite co-treated with monomethylarsonic acid co-treated with Cacodylic Acid] results in increased expression of PCSK9 mRNA (PMID 34876320)
- sodium arsenite results in increased expression of [PDGFB protein binds to PDGFB protein] (PMID 26135927)
- [sodium arsenite results in increased abundance of Arsenic] which affects the expression of PDGFRA protein (PMID 38310360)
- [sodium arsenite results in increased abundance of Arsenic] which results in decreased expression of PDGFRA mRNA (PMID 35378173)
- Acetylcysteine inhibits the reaction [sodium arsenite results in increased expression of PDGFRB mRNA] (PMID 21134390)
- sodium arsenite inhibits the reaction [BRD4770 results in increased expression of PDK4 mRNA] (PMID 27217333)
- sodium arsenite inhibits the reaction [BRD4770 results in increased expression of PDK4 protein] (PMID 27217333)
- [Glucose co-treated with sodium arsenite] affects the localization of PDX1 protein (PMID 11574405)
- SB 203580 inhibits the reaction [[Glucose co-treated with sodium arsenite] affects the localization of PDX1 protein] (PMID 11574405)
- salvin inhibits the reaction [sodium arsenite results in decreased expression of PDXK mRNA] (PMID 35202923)
- A73025 inhibits the reaction [sodium arsenite results in increased expression of PEBP1 mRNA] (PMID 39653196)
- NSC 23766 inhibits the reaction [sodium arsenite results in increased expression of PECAM1 protein] (PMID 19033667)
- RAC1 protein affects the reaction [sodium arsenite results in increased expression of PECAM1 protein] (PMID 19033667)
- tempol inhibits the reaction [sodium arsenite results in increased expression of PECAM1 protein] (PMID 19033667)
- salvin inhibits the reaction [sodium arsenite results in decreased expression of PER2 mRNA] (PMID 35202923)
- [[lead acetate results in increased abundance of Lead] co-treated with [sodium arsenite results in increased abundance of Arsenic]] results in decreased expression of PFKL mRNA (PMID 38157908)
- [[lead acetate results in increased abundance of Lead] co-treated with [sodium arsenite results in increased abundance of Arsenic]] results in decreased expression of PFKL protein (PMID 38157908)
- [[lead acetate results in increased abundance of Lead] co-treated with [sodium arsenite results in increased abundance of Arsenic]] results in decreased expression of PFKM mRNA (PMID 38157908)
- [[lead acetate results in increased abundance of Lead] co-treated with [sodium arsenite results in increased abundance of Arsenic]] results in decreased expression of PFKM protein (PMID 38157908)
- [lead acetate results in increased abundance of Lead] promotes the reaction [[sodium arsenite results in increased abundance of Arsenic] which results in decreased expression of PGK1 mRNA] (PMID 38157908)
- [lead acetate results in increased abundance of Lead] promotes the reaction [[sodium arsenite results in increased abundance of Arsenic] which results in decreased expression of PGK1 protein] (PMID 38157908)
- [sodium arsenite results in increased abundance of Arsenic] which results in decreased expression of PGK1 mRNA (PMID 38157908)
- [sodium arsenite results in increased abundance of Arsenic] which results in decreased expression of PGK1 protein (PMID 38157908)
- [[lead acetate results in increased abundance of Lead] co-treated with [sodium arsenite results in increased abundance of Arsenic]] results in decreased expression of PGM1 mRNA (PMID 38157908)
- [[lead acetate results in increased abundance of Lead] co-treated with [sodium arsenite results in increased abundance of Arsenic]] results in decreased expression of PGM1 protein (PMID 38157908)
- [sodium arsenate co-treated with sodium arsenite co-treated with monomethylarsonic acid co-treated with Cacodylic Acid] results in decreased expression of PHLDA1 mRNA (PMID 34876320)
- [sodium arsenite results in increased abundance of Arsenic] which results in decreased expression of PHOSPHO1 mRNA (PMID 32045263)
- Cyclosporine affects the reaction [sodium arsenite affects the expression of PINK1 protein] (PMID 36557995)
- Cyclosporine inhibits the reaction [sodium arsenite results in increased expression of PINK1 protein] (PMID 38653026)
- mitoquinone promotes the reaction [sodium arsenite results in increased expression of PINK1 protein] (PMID 38653026)
- [sodium arsenate co-treated with sodium arsenite co-treated with monomethylarsonic acid co-treated with Cacodylic Acid] results in increased expression of PITX1 mRNA (PMID 34876320)
- [sodium arsenate co-treated with sodium arsenite co-treated with monomethylarsonic acid co-treated with Cacodylic Acid] results in decreased expression of PLA2G2A mRNA (PMID 34876320)
- [sodium arsenate co-treated with sodium arsenite co-treated with monomethylarsonic acid co-treated with Cacodylic Acid] results in increased expression of PLA2G2D mRNA (PMID 34876320)
- [sodium arsenate co-treated with sodium arsenite co-treated with monomethylarsonic acid co-treated with Cacodylic Acid] results in increased expression of PLA2G4F mRNA (PMID 34876320)
- [sodium arsenate co-treated with sodium arsenite co-treated with monomethylarsonic acid co-treated with Cacodylic Acid] results in decreased expression of PLAUR mRNA (PMID 34876320)
- [sodium arsenate co-treated with sodium arsenite co-treated with monomethylarsonic acid co-treated with Cacodylic Acid] results in decreased expression of PLB1 mRNA (PMID 34876320)
- [sodium arsenite results in increased abundance of Arsenic] which results in decreased expression of PLCB2 mRNA (PMID 32045263)
- [sodium arsenite results in increased abundance of Arsenic] which results in decreased expression of PLCD4 mRNA (PMID 32045263)
- [sodium arsenate co-treated with sodium arsenite co-treated with monomethylarsonic acid co-treated with Cacodylic Acid] results in increased expression of PLD4 mRNA (PMID 34876320)
- [sodium arsenate co-treated with sodium arsenite co-treated with monomethylarsonic acid co-treated with Cacodylic Acid] results in increased expression of PLEK mRNA (PMID 34876320)
- [sodium arsenate co-treated with sodium arsenite co-treated with monomethylarsonic acid co-treated with Cacodylic Acid] results in decreased expression of PLEKHG4 mRNA (PMID 34876320)
- [sodium arsenate co-treated with sodium arsenite co-treated with monomethylarsonic acid co-treated with Cacodylic Acid] results in decreased expression of PLET1 mRNA (PMID 34876320)
- [sodium arsenate co-treated with sodium arsenite co-treated with monomethylarsonic acid co-treated with Cacodylic Acid] results in decreased expression of PLET1OS mRNA (PMID 34876320)
- [Dietary Fats co-treated with sodium arsenite] results in decreased phosphorylation of PLIN1 protein (PMID 36801214)
- salvin inhibits the reaction [sodium arsenite results in increased expression of PLIN2 mRNA] (PMID 35202923)
- [sodium arsenate co-treated with sodium arsenite co-treated with monomethylarsonic acid co-treated with Cacodylic Acid] results in decreased expression of PLK3 mRNA (PMID 34876320)
- salvin inhibits the reaction [sodium arsenite results in decreased expression of PLPP1 mRNA] (PMID 35202923)
- [sodium arsenate co-treated with sodium arsenite co-treated with monomethylarsonic acid co-treated with Cacodylic Acid] results in increased expression of PLXNC1 mRNA (PMID 34876320)
- [sodium arsenate co-treated with sodium arsenite co-treated with monomethylarsonic acid co-treated with Cacodylic Acid] results in decreased expression of PMAIP1 mRNA (PMID 34876320)
- TRP53 gene mutant form affects the reaction [sodium arsenite results in increased expression of PMAIP1 mRNA] (PMID 16166651)
- TRP53 protein affects the reaction [sodium arsenite results in increased expression of PMAIP1 mRNA] (PMID 20477944)
- TRP73 protein affects the reaction [sodium arsenite results in increased expression of PMAIP1 mRNA] (PMID 20477944)
- [sodium arsenate co-treated with sodium arsenite co-treated with monomethylarsonic acid co-treated with Cacodylic Acid] results in decreased expression of PNPLA1 mRNA (PMID 34876320)
- Taurodeoxycholic Acid inhibits the reaction [sodium arsenite results in increased expression of PNPLA1 mRNA] (PMID 39232337)
- [sodium arsenate co-treated with sodium arsenite co-treated with monomethylarsonic acid co-treated with Cacodylic Acid] results in decreased expression of PNPLA3 mRNA (PMID 34876320)
- Taurodeoxycholic Acid inhibits the reaction [sodium arsenite results in decreased expression of PNPLA3 mRNA] (PMID 39232337)
- [sodium arsenate co-treated with sodium arsenite co-treated with monomethylarsonic acid co-treated with Cacodylic Acid] results in increased expression of POU2AF1 mRNA (PMID 34876320)
- [sodium arsenate co-treated with sodium arsenite co-treated with monomethylarsonic acid co-treated with Cacodylic Acid] results in increased expression of POU2F2 mRNA (PMID 34876320)
- [2-(4-morpholinyl)-8-phenyl-4H-1-benzopyran-4-one co-treated with sodium arsenite] results in decreased expression of POU5F1 protein (PMID 23143138)
- [4(2'-aminoethyl)amino-1,8-dimethylimidazo(1,2-a)quinoxaline co-treated with sodium arsenite] results in decreased expression of POU5F1 protein (PMID 23143138)
- ferulic acid inhibits the reaction [sodium arsenite results in decreased expression of PPARG protein] (PMID 37393015)
- gingerol inhibits the reaction [sodium arsenite results in decreased expression of PPARG mRNA] (PMID 22285432)
- gingerol inhibits the reaction [sodium arsenite results in decreased expression of PPARG protein] (PMID 22285432)
- [Palmitic Acid co-treated with sodium arsenite] results in decreased expression of PPARG mRNA (PMID 34968464)
- sodium arsenite inhibits the reaction [Dietary Fats results in increased expression of PPARG protein] (PMID 28283972)
- SIRT3 protein inhibits the reaction [sodium arsenite results in decreased expression of PPARGC1A protein] (PMID 25979314)
- [sodium arsenite results in increased abundance of Arsenic] which results in decreased expression of PPARGC1A protein (PMID 32045263)
- [sodium arsenate co-treated with sodium arsenite co-treated with monomethylarsonic acid co-treated with Cacodylic Acid] results in increased expression of PPP1R16B mRNA (PMID 34876320)
- [sodium arsenate co-treated with sodium arsenite co-treated with monomethylarsonic acid co-treated with Cacodylic Acid] results in increased expression of PRAMEL34 mRNA (PMID 34876320)
- Immune Checkpoint Inhibitors inhibits the reaction [sodium arsenite results in decreased expression of PRF1 protein] (PMID 34166680)
- [sodium arsenite results in increased abundance of Arsenic] which results in increased secretion of PRKDC protein (PMID 37527016)
- [sodium arsenate co-treated with sodium arsenite co-treated with monomethylarsonic acid co-treated with Cacodylic Acid] results in increased expression of PRR5L mRNA (PMID 34876320)
- [sodium arsenate co-treated with sodium arsenite co-treated with monomethylarsonic acid co-treated with Cacodylic Acid] results in decreased expression of PRSS16 mRNA (PMID 34876320)
- UBC mRNA promotes the reaction [sodium arsenite results in increased expression of PSMA1 mRNA] (PMID 28237703)
- salvin inhibits the reaction [sodium arsenite results in increased expression of PTGDS mRNA] (PMID 35202923)
- [sodium arsenate co-treated with sodium arsenite co-treated with monomethylarsonic acid co-treated with Cacodylic Acid] results in increased expression of PTGFR mRNA (PMID 34876320)
- Folic Acid inhibits the reaction [sodium arsenite results in increased expression of PTGS2 protein] (PMID 39720976)
- [sodium arsenite co-treated with Ethanol] results in increased expression of PTGS2 protein (PMID 26220687)
- [sodium arsenite results in increased abundance of arsenite] which results in increased expression of PTGS2 protein (PMID 23639288)
- Telmisartan inhibits the reaction [sodium arsenite results in increased expression of PTGS2 protein] (PMID 22750630)
- [sodium arsenate co-treated with sodium arsenite co-treated with monomethylarsonic acid co-treated with Cacodylic Acid] results in increased expression of PTPN7 mRNA (PMID 34876320)
- [sodium arsenate co-treated with sodium arsenite co-treated with monomethylarsonic acid co-treated with Cacodylic Acid] results in increased expression of PTPRC mRNA (PMID 34876320)
- [sodium arsenate co-treated with sodium arsenite co-treated with monomethylarsonic acid co-treated with Cacodylic Acid] results in increased expression of PTPRCAP mRNA (PMID 34876320)
- 4-(4-fluorophenyl)-2-(4-hydroxyphenyl)-5-(4-pyridyl)imidazole inhibits the reaction [sodium arsenite results in increased expression of PYCARD protein] (PMID 37295304)
- Acetylcysteine inhibits the reaction [sodium arsenite results in increased expression of PYCARD protein] (PMID 37295304)
- [Streptozocin co-treated with sodium arsenite] results in increased expression of PYCARD protein (PMID 39675543)
- [sodium arsenate co-treated with sodium arsenite co-treated with monomethylarsonic acid co-treated with Cacodylic Acid] results in increased expression of QRFPR mRNA (PMID 34876320)
- salvin inhibits the reaction [sodium arsenite results in decreased expression of RAB11FIP2 mRNA] (PMID 35202923)
- [sodium arsenate co-treated with sodium arsenite co-treated with monomethylarsonic acid co-treated with Cacodylic Acid] results in increased expression of RAB33A mRNA (PMID 34876320)
- [sodium arsenate co-treated with sodium arsenite co-treated with monomethylarsonic acid co-treated with Cacodylic Acid] results in decreased expression of RAD51C mRNA (PMID 34876320)
- [sodium arsenate co-treated with sodium arsenite co-treated with monomethylarsonic acid co-treated with Cacodylic Acid] results in decreased expression of RADX mRNA (PMID 34876320)
- salvin inhibits the reaction [sodium arsenite results in decreased expression of RAPGEF5 mRNA] (PMID 35202923)
- sodium arsenite inhibits the reaction [[Alitretinoin co-treated with RXRA protein] results in increased expression of RARB mRNA] (PMID 22310326)
- [sodium arsenate co-treated with sodium arsenite co-treated with monomethylarsonic acid co-treated with Cacodylic Acid] results in increased expression of RASAL3 mRNA (PMID 34876320)
